EC 1.14.11.75: 31-hydroxy-L-isoleucine 4-dioxygenase (BRENDA)
Reaction: 31-hydroxy-L-isoleucine + 2-oxoglutarate + O2 = (4S)-31,4-dihydroxy-L-isoleucine + succinate + CO2
Class: Oxidoreductases > Acting on paired donors, with incorporation or reduction of molecular oxygen > With 2-oxoglutarate as one donor, and incorporation of one atom of oxygen into each donor
Synonyms: 4'-hydroxy-L-isoleucine 4-dioxygenase, HilB, L-4'-hydroxyisoleucine, 2-oxoglutarate: oxygen oxidoreductase (4-hydroxylating), L-isoleucine-4'-dioxygenase

Smirnov, S.; Sokolov, P.; Kotlyarova, V.; Samsonova, N.; Kodera, T.; Sugiyama, M.; Torii, T.; Hibi, M.; Shimizu, S.; Yokozeki, K.; Ogawa, J. A novel L-isoleucine-4'-dioxygenase and L-isoleucine dihydroxylation cascade in Pantoea ananatis (2013), MicrobiologyOpen, 2, 471-481.
Organisms: Pantoea ananatis, Pantoea ananatis AJ13355
Natural substrates and products: (3S)-3'-hydroxy-L-isoleucine + 2-oxoglutarate + O2 -> (3S,4R)-3',4-dihydroxy-L-isoleucine + succinate + CO2 [Pantoea ananatis, Pantoea ananatis AJ13355]; L-isoleucine 3'-hydroxylase HilA and 3'-hydroxy-L-isoleucine 4-hydroxylase HilB catalyze the consecutive hydroxylation of L-isoleucine at the C-3' and C-4 positions, respectively, to synthesize L-3',4-dihydroxyisoleucine. When expressed without HilA, HilB acts as a minimally effective L-isoleucine-4-dioxygenase [Pantoea ananatis, Pantoea ananatis AJ13355]
Metals and ions: Fe2+ (dependent on) [Pantoea ananatis]
Subunits: x * 30000, SDS-PAGE [Pantoea ananatis]
Molecular weight: 30000 Da (x * 30000, SDS-PAGE) [Pantoea ananatis]
Cloning: expressed in Escherichia coli BL21(DE3) cells [Pantoea ananatis]
Names used: HilB [Pantoea ananatis]; L-4'-hydroxyisoleucine, 2-oxoglutarate: oxygen oxidoreductase (4-hydroxylating) [Pantoea ananatis]; L-isoleucine-4'-dioxygenase [Pantoea ananatis]

Smirnov, S.; Sokolov, P.; Kotlyarova, V.; Samsonova, N.; Kodera, T.; Sugiyama, M.; Torii, T.; Hibi, M.; Shimizu, S.; Yokozeki, K.; Ogawa, J. A novel L-isoleucine-4'-dioxygenase and L-isoleucine dihydroxylation cascade in Pantoea ananatis (2013), MicrobiologyOpen, 2, 471-481 .
Organisms: Pantoea ananatis, Pantoea ananatis AJ13355
Substrates and products: 31-hydroxy-L-isoleucine + 2-oxoglutarate + O2 -> (4S)-31,4-dihydroxy-L-isoleucine + succinate + CO2 [Pantoea ananatis, Pantoea ananatis AJ13355]
Metals and ions: Fe2+ (required) [Pantoea ananatis]
Function: physiological function (enzymes HilA and HilB catalyze the consecutive hydroxylation of L-isoleucine at the C-31 and C-4 positions, respectively, to synthesize L-31,4-dihydroxyisoleucine) [Pantoea ananatis]
Cloning: expression in Escherichia coli [Pantoea ananatis]
Names used: HilB [Pantoea ananatis]